Tricarboxylic acid cycle in Cutibacterium acnes (strain DSM 16379 / KPA171202) (Propionibacterium acnes)

Class: Carbohydrate metabolism

Sub-pathway: succinate from succinyl-CoA (ligase route)
Step 1 of 1: Succinate--CoA ligase [ADP-forming] subunit beta, gene sucC (PPA1755), UniProt Q6A6Y0, EC 6.2.1.5
  succinyl-CoA + ADP + phosphate => succinate + ATP + CoA [RHEA:17661]
  succinyl-CoA + GDP + phosphate => GTP + succinate + CoA [RHEA:22120]
  Cofactors: Mg(2+)
  Function: Succinyl-CoA synthetase functions in the citric acid cycle (TCA), coupling the hydrolysis of succinyl-CoA to the synthesis of either ATP or GTP and thus represents the only step of substrate-level phosphorylation in the TCA. The beta subunit provides nucleotide specificity of the enzyme and binds the substrate succinate, while the binding sites for coenzyme A and phosphate are found in the alpha subunit.
  Evidence for the pathway: by sequence model
